One subsystem of iEC1364_W, a genome-scale metabolic model of Escherichia coli W: 14 reactions and 14 genes.
The model file names no subsystems; reactions are grouped by the subsystem or pathway that their identifiers have in BiGG, VMH, KEGG or MetaCyc, so a group may be only a fragment of its pathway.

1. S-adenosylhomocysteine nucleosidase, EC 3.2.2.9
   S-Adenosyl-L-homocysteine + H2O → Adenine + S-Ribosyl-L-homocysteine  (cytosol)
   Genes: mtn

2. S-ribosylhomocysteine cleavage enzyme, EC 4.4.1.21
   S-Ribosyl-L-homocysteine → 4,5-dihydroxy-2,3-pentanedione + L-Homocysteine  (cytosol)
   Genes: luxS

3. 4,5-dihydroxy-2,3-pentanedione cyclization (spontaneous)
   4,5-dihydroxy-2,3-pentanedione → (2R,4S)-2-methyl-2,4-dihydroxydihydrofuran-3-one  (cytosol)
   Genes: none (spontaneous)

4. (2R,4S)-2-methyl-2,3,3,4-tetrahydroxytetrahydrofuran synthesis (spontaneous)
   H2O + (2R,4S)-2-methyl-2,4-dihydroxydihydrofuran-3-one → (2R,4S)-2-methyl-2,3,3,4-tetrahydroxytetrahydrofuran  (cytosol)
   Genes: none (spontaneous)

5. 4,5-dihydroxy-2,3-pentanedione cyclization (spontaneous)
   4,5-dihydroxy-2,3-pentanedione → H2O + 4-hydroxy-5-methyl-3(2H)-furanone  (cytosol)
   Genes: none (spontaneous)

6. Methionine synthase, EC 2.1.1.13
   5-Methyltetrahydrofolate + L-Homocysteine → H+ + L-Methionine + 5,6,7,8-Tetrahydrofolate  (cytosol)
   Genes: metH or metE

7. Methionine adenosyltransferase, EC 2.5.1.6
   ATP + H2O + L-Methionine → S-Adenosyl-L-methionine + Phosphate + Diphosphate  (cytosol)
   Genes: metK

8. Methionine oxidation (spontaneous)
   Hydrogen peroxide + L-Methionine → H2O + L-Methionine Sulfoxide  (cytosol)
   Genes: none (spontaneous)

9. L-methionine-S-oxide reductase, EC 1.8.4.14, 1.8.4.13
   L-Methionine Sulfoxide + Reduced thioredoxin → H2O + L-Methionine + Oxidized thioredoxin  (cytosol)
   Genes: (msrA and trxC) or (msrA and trxA) or (bisC and trxC) or (bisC and trxA)

10. Methionine oxidation 2 (spontaneous)
   Hydrogen peroxide + L-Methionine → H2O + L-methionine-R-sulfoxide  (cytosol)
   Genes: none (spontaneous)

11. L-methionine-R-sulfoxide reductase, EC 1.8.4.14
   L-methionine-R-sulfoxide + Reduced thioredoxin → H2O + L-Methionine + Oxidized thioredoxin  (cytosol)
   Genes: (msrB and trxC) or (msrB and trxA)

12. Homoserine O-succinyltransferase, EC 2.3.1.46
   L-Homoserine + Succinyl-CoA → CoA + O-Succinyl-L-homoserine  (cytosol)
   Genes: metA

13. O-succinylhomoserine lyase (L-cysteine), EC 2.5.1.48
   L-Cysteine + O-Succinyl-L-homoserine → L-Cystathionine + H+ + Succinate  (cytosol)
   Genes: metB

14. Cystathionine b-lyase, EC 4.4.1.8
   L-Cystathionine + H2O → L-Homocysteine + Ammonium + Pyruvate  (cytosol)
   Genes: malY or metC

Genes: mtn, malY, metC, metA, metK, metH, metE, msrA, trxC, trxA, bisC, msrB, luxS, metB

Subsystem: Methionine Metabolism